FZO1 (SGD:S000000383)
Organism: Saccharomyces cerevisiae S288C
Type: Gene Ontology causal activity model

Annotated activities:
- FZO1 has GTPase activity [PMID 19812251]
- FZO1 acts in mitochondrial fusion [PMID 12808034]
- FZO1 has peroxisome-mitochondrion membrane tether activity; occurs in peroxisomal-mitochondrial contact site [PMID 29720625, PMID 38669296]
Other statements:
- FZO1 (active in peroxisome) [PMID 38669296]
- FZO1 (located in mitochondrial outer membrane) [PMID 9786948]
- FZO1 (located in mitochondrion) [PMID 16823961]